# Lysergide
Type: synthetic organic

Targets:
1. 5-HT1A receptor [HTR1A] (agonist, full agonist; pKi 9.0; human; PMID 12213075)
2. 5-HT2A receptor [HTR2A] (agonist, full agonist; pKi 9.4; human; PMID 8663249)
3. 5-HT2A receptor [Htr2a] (agonist, full agonist; pKi 8.5; rat; PMID 12213075)
4. 5-HT2B receptor [HTR2B] (agonist, biased agonist; pKi 8.4; human; PMID 23519215)
5. 5-HT2B receptor [Htr2b] (agonist, full agonist; pKi 8.3; rat; PMID 12213075)
6. 5-HT2C receptor [HTR2C] (agonist, full agonist; pKi 8.2-8.6; human; PMID 10611640)
7. 5-HT6 receptor [Htr6] (agonist, full agonist; pKi 7.8-8.7; rat; PMID 9225298, 9730917)
8. 5-HT6 receptor [HTR6] (agonist, full agonist; pKi 8.4; human; PMID 9730917)